Snord22 (MGI:MGI:1933385)
GO-CAM causal activity model. Organism: Mus musculus.

Annotated activities:
- Snord22 has no recorded biological process [no data found: GO_REF:0000015]
Other statements:
- Snord22 (located in nucleus) [sequence orthology: PMID 8559254]